CoA hydratase
KEGG ortholog K28071
Symbol: acuK

Reactions catalysed:
  Propenoyl-CoA <=> 3-Hydroxypropanoate (R13455)

Pathways:
  Sulfur metabolism (map00920)
  Metabolic pathways (map01100)
  Microbial metabolism in diverse environments (map01120)

Modules:
  Dimethylsulfoniopropionate (DMSP) degradation, cleavage pathway, DMSP => acrylate => acetyl-CoA (M00992)
